# Cation/acetate symporter ActP (actP, Z5666, UniProt Q8X5T7); also called Acetate permease, Acetate transporter ActP

Organism: Escherichia coli K-12 MG1655
Location: Cell inner membrane; Multi-pass membrane protein
General function: Involved in transporter activity
Specific function: Transports acetate

## Gene Ontology
Component: cell part; integral to membrane; integral to plasma membrane; intrinsic to membrane; membrane; membrane part
Function: transporter activity
Process: establishment of localization; transmembrane transport; transport

## References
PMID 11258796, PMID 11206551